Postulated carbohydrate metabolism pathway of the proteins upregulated in BPH
Proteomic analysis unveils host-parasite interactions in Aedes togoi infected with Dirofilaria immitis and Brugia pahangi. Wei Yin Vinnie-Siow, et al. PLoS One. 2025;20(7). PMC12240324, F2
